PETISCO, tost-1 variant
Organism: Caenorhabditis elegans
Complex Portal accession: CPX-4307
Also called: pid-3, erh-2, tofu-6 and ife-3 small RNA complex

Involved in the processing of substrate RNAs. When bound to tost-1, it binds to splice leader SL1 RNA fragments. SL1 fragments are trans-spliced to the 5-prime ends of a large fraction of all mRNAs. Ife-3 is required for the interaction with capped RNA molecules. In contrast to the PETISCO, pid-1 variant complex (CPX-4306), the complex has a minor role in 21U RNA biogenesis, but is essential for embryogenesis.

Properties: There is some evidence that ERH-2 may be present as a dimer in the complex.

Gene Ontology: RNA cap binding (GO:0000339); RNA cap binding complex (GO:0034518); embryo development (GO:0009792)

Components:
1. ife-3 (Eukaryotic translation initiation factor 4E-3, UniProt O61955)
2. pid-3 (Protein pid-3, UniProt O76616)
3. tofu-6 (Embryonic developmental protein tofu-6, UniProt Q09293)
4. tost-1 (Protein tost-1, UniProt Q18490)
5. erh-2 (Enhancer of rudimentary homolog 2, UniProt Q20057)

Evidence: physical interaction evidence used in manual assertion (ECO:0000353); intact:EBI-2415585
References: PMID 31147388